MNXR179221: Cardiolipin Synthase (S. typhimurium)

Reaction: Cardiolipin (S. typhimurium) + 50 glycerol = 2 Phosphatidylglycerol (S. typhimurium)
Not balanced or not checked.
Compounds:
- Cardiolipin (S. typhimurium) (MNXM496991; seedM:cpd29712)
- glycerol (MNXM89612; chebi:17754), C3H8O3, charge 0, SMILES OCC(O)CO
- Phosphatidylglycerol (S. typhimurium) (MNXM632594; seedM:cpd29724)

The same reaction in each source database:
- ModelSEED rxn30468 (Cardiolipin Synthase (S. typhimurium); CLPNS2_ST): 0.04 Phosphatidylglycerol (S. typhimurium) = Glycerol + 0.02 Cardiolipin (S. typhimurium)
